Sulfur donor
KEGG compound C17023
Also called: S-donor

Reactions:
Dethiobiotin + Sulfur donor + 2 S-Adenosyl-L-methionine + 2 e- + 2 H+ <=> Biotin + 2 L-Methionine + 2 5'-Deoxyadenosine (R01078, EC 2.8.1.6)
tRNA containing 6-isopentenyladenosine + Sulfur donor + 2 S-Adenosyl-L-methionine <=> 2-Methylthio-N6-dimethylallyladenine in tRNA + S-Adenosyl-L-homocysteine + L-Methionine + 5'-Deoxyadenosine (R10645, EC 2.8.4.3)
tRNA containing 6-isopentenyladenosine + Sulfur donor + S-Adenosyl-L-methionine <=> 2-Thio-N6-dimethylallyladenine in tRNA + L-Methionine + 5'-Deoxyadenosine (R10646, EC 2.8.4.3)
N6-L-Threonylcarbamoyladenine in tRNA + Sulfur donor + 2 S-Adenosyl-L-methionine <=> 2-Methylthio-N6-L-threonylcarbamoyladenine in tRNA + S-Adenosyl-L-homocysteine + L-Methionine + 5'-Deoxyadenosine (R10649, EC 2.8.4.5)
N6-L-Threonylcarbamoyladenine in tRNA + Sulfur donor + S-Adenosyl-L-methionine <=> 2-Thio-N6-L-threonylcarbamoyladenine in tRNA + L-Methionine + 5'-Deoxyadenosine (R10650, EC 2.8.4.5)
[Ribosomal protein uS12]-L-aspartate + Sulfur donor + 2 S-Adenosyl-L-methionine + Reduced acceptor <=> [Ribosomal protein uS12]-3-methylthioaspartate + S-Adenosyl-L-homocysteine + L-Methionine + 5'-Deoxyadenosine + Acceptor (R10652, EC 2.8.4.4)

Comment:
Generic compound in reaction hierarchy

Cross-references:
PubChem: 96023504
ChEBI: 80867
